MNXR95354: Acyl-CoA: diacylglycerol acyltransferase (18:3(5Z,9Z,12Z))

Reaction: 1,2-Diacyl-sn-glycerol (1-(9Z)-octadecenoyl,2-(11Z)-octadecenoyl, 18:1(9Z)/18:1(11Z)) (MNXM145573) + Pinolenyl-coa (MNXM145692) = Triacylglycerol (18:1(9Z)/18:1(11Z)/18:3(5Z,9Z,12Z)) (MNXM146646) + CoA (MNXM727276)
Not balanced or not checked.
Compounds:
- 1,2-Diacyl-sn-glycerol (1-(9Z)-octadecenoyl,2-(11Z)-octadecenoyl, 18:1(9Z)/18:1(11Z)) (MNXM145573; biggM:12dgr1819Z18111Z)
- Pinolenyl-coa (MNXM145692; biggM:pacoa)
- Triacylglycerol (18:1(9Z)/18:1(11Z)/18:3(5Z,9Z,12Z)) (MNXM146646; biggM:tag1819Z18111Z1835Z9Z12Z)
- CoA (MNXM727276; chebi:57287), C21H32N7O16P3S, charge -4, SMILES CC(C)(COP(=O)([O-])OP(=O)([O-])OC[C@H]1O[C@@H](N2C=NC3=C2N=CN=C3N)[C@H](O)[C@@H]1OP(=O)([O-])[O-])[C@@H](O)C(=O)NCCC(=O)NCCS

The same reaction in each source database:
- BiGG ACOADAGAT1819Z18111Z1835Z9Z12Z (Acyl-CoA: diacylglycerol acyltransferase (18:3(5Z,9Z,12Z))): Coenzyme A + Triacylglycerol (18:1(9Z)/18:1(11Z)/18:3(5Z,9Z,12Z)) = 1,2-Diacyl-sn-glycerol (1-(9Z)-octadecenoyl,2-(11Z)-octadecenoyl, 18:1(9Z)/18:1(11Z)) + Pinolenyl-coa
- ModelSEED rxn34833 (acyl-CoA: diacylglycerol acyltransferase (18:3(5Z,9Z,12Z)); R_ACOADAGAT1819Z18111Z1835Z9Z12Z): 1,2-Diacyl-sn-glycerol (1-(9Z)-octadecenoyl,2-(11Z)-octadecenoyl, 18:1(9Z)/18:1(11Z)) + pinolenyl-coa = CoA + Triacylglycerol (18:1(9Z)/18:1(11Z)/18:3(5Z,9Z,12Z))
